Organism: Mycobacterium tuberculosis H37Rv
Source: CoryneRegNet 7

Activated targets (7):
- glbN (Rv1542c), hemoglobin GlbN: site GTTAGGTCGCGATCACGC, experimental (Minch et al. 2015), PMID 25581030
- PE19 (Rv1791), PE family protein PE19: site GTCAATTTGGCATCA, experimental (Minch et al. 2015), PMID 25581030
Operon starting at Rv3227
  - desA3 (Rv3229c), stearoyl-CoA 9-desaturase: site ACATCGCGATGACgG, experimental (Minch et al. 2015), PMID 25581030
- vapC46 (Rv3384c), ribonuclease VapC46: experimental (Minch et al. 2015), PMID 25581030
- nirB (Rv0252), nitrite reductase large subunit NirB: experimental (Minch et al. 2015), PMID 25581030
- galE2 (Rv0501), UDP-glucose 4-epimerase GalE: site GTCACGCGCTTGTAACGCC, experimental (Minch et al. 2015), PMID 25581030
Operon starting at Rv3384c
  - vapB46 (Rv3385c), antitoxin VapB46: site AAGCTGCGGTTACG, experimental (Minch et al. 2015), PMID 25581030

Repressed targets (4):
- fadE5 (Rv0244c), acyl-CoA dehydrogenase FadE5: site TTACCCACCAGTAAC, experimental (Minch et al. 2015), PMID 25581030
- Rv1322A, hypothetical protein: site TCACGTCG, experimental (Minch et al. 2015), PMID 25581030
- PE15 (Rv1386), PE family protein PE15: site GTCACGCT, experimental (Minch et al. 2015), PMID 25581030
Operon starting at Rv3384c
  - Rv3386, transposase: site AAGCTGCGGTTACG, experimental (Minch et al. 2015), PMID 25581030

Regulon: Rv0818 regulon
Regulator gene: transcriptional regulator
